SCH772984
Homo sapiens, Comparative Toxicogenomics Database, MeSH C587178

SCH772984 results in decreased phosphorylation of protein:
- MAPK1, MAPK3 (PMID 32156566)

Interactions in context:
- SCH772984 inhibits the reaction [pachastrissamine analog inhibits the reaction [BCL2 protein binds to BECN1 protein]] (PMID 35123989)
- SCH772984 inhibits the reaction [pachastrissamine analog inhibits the reaction [BCL2L1 protein binds to BECN1 protein]] (PMID 35123989)
- SCH772984 inhibits the reaction [GPR4 protein affects the phosphorylation of MAPK1 protein] (PMID 33161135)
- SCH772984 inhibits the reaction [GPR4 protein affects the phosphorylation of MAPK3 protein] (PMID 33161135)
- SCH772984 inhibits the reaction [pachastrissamine analog results in increased expression of HMOX1 protein] (PMID 35123989)
- SCH772984 inhibits the reaction [pachastrissamine analog promotes the reaction [KEAP1 protein binds to SQSTM1 protein]] (PMID 35123989)
- SCH772984 inhibits the reaction [pachastrissamine analog results in increased lipidation of MAP1LC3B protein] (PMID 35123989)
- SCH772984 inhibits the reaction [3,4,5-tri-O-(E)-caffeoylquinic acid analog results in increased phosphorylation of MAPK1 protein] (PMID 32156566)
- SCH772984 inhibits the reaction [Ozone results in increased phosphorylation of MAPK1 protein] (PMID 29925859)
- SCH772984 inhibits the reaction [pachastrissamine analog results in increased phosphorylation of MAPK1 protein] (PMID 35123989)
- SCH772984 inhibits the reaction [saikosaponin D results in increased phosphorylation of and results in increased activity of MAPK1 protein] (PMID 32822868)
- SCH772984 inhibits the reaction [3,4,5-tri-O-(E)-caffeoylquinic acid analog results in increased phosphorylation of MAPK3 protein] (PMID 32156566)
- SCH772984 inhibits the reaction [Ozone results in increased phosphorylation of MAPK3 protein] (PMID 29925859)
- SCH772984 inhibits the reaction [pachastrissamine analog results in increased phosphorylation of MAPK3 protein] (PMID 35123989)
- SCH772984 inhibits the reaction [saikosaponin D results in increased phosphorylation of and results in increased activity of MAPK3 protein] (PMID 32822868)
- SCH772984 inhibits the reaction [pachastrissamine analog results in increased expression of NQO1 protein] (PMID 35123989)
- SCH772984 inhibits the reaction [3,4,5-tri-O-(E)-caffeoylquinic acid analog results in increased phosphorylation of RELA protein] (PMID 32156566)
- SCH772984 inhibits the reaction [saikosaponin D results in increased expression of SPI1 protein] (PMID 32822868)
- SCH772984 inhibits the reaction [pachastrissamine analog results in increased expression of SQSTM1 protein] (PMID 35123989)

Effects on cell and tissue processes:
- SCH772984 promotes the reaction [pachastrissamine analog results in increased apoptotic process], in Stomach, Cell Line, Tumor (PMID 35123989)
- SCH772984 inhibits the reaction [GPR4 protein affects cell migration], in Trophoblasts, Cell Line, Transformed (PMID 33161135)
- SCH772984 inhibits the reaction [GPR4 protein affects cell population proliferation], in Trophoblasts, Cell Line, Transformed (PMID 33161135)
- SCH772984 inhibits the reaction [Thiorphan results in decreased cell population proliferation], in Colon, Cell Line, Tumor (PMID 31054283)
- SCH772984 affects the reaction [GOSR1 protein affects the reaction [Nitroprusside results in decreased cellular metabolic process]], in HeLa Cells (PMID 31066958)
- SCH772984 promotes the reaction [pachastrissamine analog results in decreased cellular metabolic process], in Stomach, Cell Line, Tumor (PMID 35123989)
- SCH772984 inhibits the reaction [Ozone results in increased positive regulation of ERK1 and ERK2 cascade], in Bronchi, Epithelial Cells, Cells, Cultured (PMID 29925859)
- SCH772984 inhibits the reaction [saikosaponin D results in increased positive regulation of neutrophil mediated killing of gram-positive bacterium], in Cell Line, Tumor (PMID 32822868)
